MNXR151428: 2;3-diketo-5-methylthiopentyl-1-phosphate enolase

Reaction: 5-methylsulfanyl-2,3-dioxopentyl phosphate (MNXM162358) = 2-Hydroxy-3-keto-5-methylthiopentenyl-1-phosphate (MNXM735604)
Not balanced or not checked.
EC numbers: 3.1.3.77 (acireductone synthase); 5.3.2.5 (2,3-diketo-5-methylthiopentyl-1-phosphate enolase)

The same reaction in each source database:
- BiGG 23DK5MPPISO (2;3-diketo-5-methylthiopentyl-1-phosphate enolase): 2-Hydroxy-3-keto-5-methylthiopentenyl-1-phosphate = 2,3-diketo-5-methylthio-1-phosphopentane
- BiGG ACRS (Acireductone synthase): H+ + 2-Hydroxy-3-keto-5-methylthiopentenyl-1-phosphate = 2,3-diketo-5-methylthio-1-phosphopentane
